Pathway figure: Klotho and the Treatment of Human Malignancies
Paper: PMC7352559
Possible Homo sapiens genes, matched automatically to the figure's text: USP15, USP4, IRS1, SMAD2, SMAD3, SMURF2, SMAD7, APC, GSK3B, SMAD4, MTOR, CTNNB1
